CYB5R1: pathway-derived functional interactions
Reactome functional interaction network. Organism: Homo sapiens.

CYB5R1 acts on [catalysis] HBA1, HBB.